SynGO synapse annotation of Atp1a3
GO-CAM causal activity model. Organism: Rattus norvegicus.
Rationale: The paper studies the distribution of NKAα1 and NKAα3 in the rat spiral ganglion and in the organ of Corti Figure 5 demonstrates membrane staining for NKAα3 directly surrounding cytoplasmatic synpasin staining at the bouton-shaped terminals of the medial olivocochlear efferents that contact the outer hair cells (Fig. 5D-I). The expression of synapsin is known to label these presynapses. Double labeling of organs of Corti with a monoclonal anti-NKAα3 (Fig. 5A) and a polyclonal anti-prestin (Fig. 5B), a protein enriched in the cell membrane of the postsynaptic OHCs, shows the NKAα3-positive fibers traveling through the tunnel of Corti and contacting the OHCs with their bouton-shaped terminals (Fig. 5C). There is no apparent postsynaptic labelling. These staining support a presynaptic membrane localization of the NKAα3. 2/7/2017 Pim - Based on the known transmembrane topology of the protein, the "integral component of ... membrane" term was chosen.. Experimental description: Whole cochleae were dissected from rats and immediately perfused through the round window with 4% paraformaldehyde (PFA) in phosphate-buffered saline (PBS) at pH 7.4.
Gene products: Atp1a3

Annotated activities:
1. activity of Atp1a3 [confocal microscopy, immunodetection assay: PMID 19082858]
   occurs in: presynaptic membrane (part of cochlea) [PMID 19082858]